Pathway figure: Metabolic engineering modification strategy for ectoine and PHB co-production by H
Paper: Microbial production of ectoine and hydroxyectoine as high-value chemicals. Mengshuang Liu, et al. Microb Cell Fact. 2021;20:76. PMC7995798, F3

Caption: Metabolic engineering modification strategy for ectoine and PHB co-production by H. bluephagenesis. a The reconstructed ectoine and PHB co-biosynthetic pathway in H. bluephagenesis. Modified metabolic fluxes of high efficiency involved in ectoine synthesis are shown in black bold lines. Genes doeA and ectD encoding ectoine hydrolase and ectoine hydroxylase, respectively, are deleted. b Application of two orthogonal inducible systems in ectoine synthesizes related genes. Two orthogonal inducible systems and fine-tuning of asd, lysC and ectABC genes
